C4 photosynthetic carbon assimilation cycle, PEPCK type (MetaCyc pathway; reactions matched in BKMS-react)

- carbonic anhydrase (EC 4.2.1.1) [Homo sapiens CA12, CA13, CA14, CA1, CA2, CA3, CA4, CA5A, CA5B, CA6, CA7, CA9; Mus musculus Ca12, Ca13, Ca14, Ca15, Ca1, Ca2, Ca3, Ca4, Ca5a, Ca5b, Ca6, Ca7; Saccharomyces cerevisiae S288C NCE103; Escherichia coli K-12 can, cynT; Arabidopsis thaliana ACA1, ACA2, ACA3, ACA4, ACA5, ACA6, ACA7, ACA8, BCA1, BCA2, BCA3, BCA4; Bacillus subtilis subsp. subtilis str. 168 ytiB, yvdA]; monodehydroascorbate reductase (NADH) (EC 1.6.5.4) [Arabidopsis thaliana MDAR1, MDAR2, MDAR3, MDAR4, MDAR5]: H2CO3 = CO2 + H2O
   note: A zinc protein.; natural substrates
   ids: KEGG R00132; MetaCyc RXN0-5224; SABIO-RK 703; BRENDA BR3383
- aspartate transaminase (EC 2.6.1.1) [Homo sapiens GOT1L1, GOT1, GOT2; Mus musculus Got1l1, Got1, Got2; Saccharomyces cerevisiae S288C AAT2, AAT1; Escherichia coli K-12 aspC; Arabidopsis thaliana ASP1, ASP2, ASP3, ASP4, ASP5, PAT; Bacillus subtilis subsp. subtilis str. 168 aspB, yhdR]; alanine-oxo-acid transaminase (EC 2.6.1.12); alanine transaminase (EC 2.6.1.2) [Homo sapiens GPT, GPT2; Mus musculus Gpt, Gpt2; Saccharomyces cerevisiae S288C ALT1; Escherichia coli K-12 alaA, alaC; Arabidopsis thaliana ALAAT1, ALAAT2, GGAT1, GGAT2]; 2-aminoethylphosphonate-pyruvate transaminase (EC 2.6.1.37); 2-aminoadipate transaminase (EC 2.6.1.39) [Homo sapiens AADAT; Mus musculus Aadat; Saccharomyces cerevisiae S288C ARO8]; glycine transaminase (EC 2.6.1.4) [Homo sapiens AADAT; Mus musculus Aadat; Arabidopsis thaliana GGAT1, GGAT2]; branched-chain-amino-acid transaminase (EC 2.6.1.42) [Homo sapiens BCAT1, BCAT2; Mus musculus Bcat1, Bcat2; Saccharomyces cerevisiae S288C BAT1, BAT2; Escherichia coli K-12 ilvE; Arabidopsis thaliana BCAT1, BCAT2, BCAT3, BCAT5, BCAT6; Bacillus subtilis subsp. subtilis str. 168 ilvE, ilvK]; tyrosine transaminase (EC 2.6.1.5) [Homo sapiens TAT; Mus musculus Tat; Arabidopsis thaliana ISS1, TAT]; glutamate-prephenate aminotransferase (EC 2.6.1.79) [Arabidopsis thaliana PAT]: L-alanine + 2-oxoglutarate = pyruvate + L-glutamate
   note: natural substrates
   ids: KEGG R00258; MetaCyc ALANINE-AMINOTRANSFERASE-RXN,RXN-13698; SABIO-RK 763; BRENDA BR47397
- aspartate transaminase (EC 2.6.1.1) [Homo sapiens GOT1L1, GOT1, GOT2; Mus musculus Got1l1, Got1, Got2; Saccharomyces cerevisiae S288C AAT2, AAT1; Escherichia coli K-12 aspC; Arabidopsis thaliana ASP1, ASP2, ASP3, ASP4, ASP5, PAT; Bacillus subtilis subsp. subtilis str. 168 aspB, yhdR]; 4-aminobutyrate-2-oxoglutarate transaminase (EC 2.6.1.19) [Homo sapiens ABAT; Mus musculus Abat; Saccharomyces cerevisiae S288C UGA1; Escherichia coli K-12 gabT, puuE; Bacillus subtilis subsp. subtilis str. 168 gabT]; alanine transaminase (EC 2.6.1.2) [Homo sapiens GPT, GPT2; Mus musculus Gpt, Gpt2; Saccharomyces cerevisiae S288C ALT1; Escherichia coli K-12 alaA, alaC; Arabidopsis thaliana ALAAT1, ALAAT2, GGAT1, GGAT2]; 2-aminoadipate transaminase (EC 2.6.1.39) [Homo sapiens AADAT; Mus musculus Aadat; Saccharomyces cerevisiae S288C ARO8]; branched-chain-amino-acid transaminase (EC 2.6.1.42) [Homo sapiens BCAT1, BCAT2; Mus musculus Bcat1, Bcat2; Saccharomyces cerevisiae S288C BAT1, BAT2; Escherichia coli K-12 ilvE; Arabidopsis thaliana BCAT1, BCAT2, BCAT3, BCAT5, BCAT6; Bacillus subtilis subsp. subtilis str. 168 ilvE, ilvK]; tyrosine transaminase (EC 2.6.1.5) [Homo sapiens TAT; Mus musculus Tat; Arabidopsis thaliana ISS1, TAT]; aromatic-amino-acid transaminase (EC 2.6.1.57) [Saccharomyces cerevisiae S288C ARO8, ARO9; Escherichia coli K-12 tyrB]; cysteine-conjugate transaminase (EC 2.6.1.75); aspartate-prephenate aminotransferase (EC 2.6.1.78) [Arabidopsis thaliana PAT]; glutamate-prephenate aminotransferase (EC 2.6.1.79) [Arabidopsis thaliana PAT]: L-aspartate + 2-oxoglutarate = oxaloacetate + L-glutamate
   note: natural substrates
   ids: KEGG R00355; MetaCyc ASPAMINOTRANS-RXN,RXN-13697; SABIO-RK 825; BRENDA BR47671,BS377429
- pyruvate, phosphate dikinase (EC 2.7.9.1) [Arabidopsis thaliana PPDK]: ATP + pyruvate + phosphate = AMP + phosphoenolpyruvate + diphosphate
   note: multi-step reaction; natural substrates, multi-step reaction
   ids: KEGG R00206; MetaCyc PYRUVATEORTHOPHOSPHATE-DIKINASE-RXN; SABIO-RK 147; BRENDA BR48096
- phosphoenolpyruvate carboxylase (EC 4.1.1.31) [Escherichia coli K-12 ppc; Arabidopsis thaliana PPC1, PPC2, PPC3, PPC4]: phosphate + oxaloacetate = phosphoenolpyruvate + HCO3-
   note: natural substrates
   ids: MetaCyc PEPCARBOX-RXN; BRENDA BR290
- phosphoenolpyruvate carboxylase (EC 4.1.1.31) [Escherichia coli K-12 ppc; Arabidopsis thaliana PPC1, PPC2, PPC3, PPC4]; phosphoenolpyruvate carboxykinase (diphosphate) (EC 4.1.1.38); phosphoenolpyruvate carboxykinase (ATP) (EC 4.1.1.49) [Saccharomyces cerevisiae S288C PCK1; Escherichia coli K-12 pckA; Arabidopsis thaliana PCK1, PCK2; Bacillus subtilis subsp. subtilis str. 168 pckA]: ATP + oxaloacetate = ADP + phosphoenolpyruvate + CO2
   note: natural substrates
   ids: KEGG R00341; MetaCyc PEPCARBOXYKIN-RXN; SABIO-RK 151; BRENDA BR308
- no enzyme assigned: phosphoenolpyruvate = phosphoenolpyruvate
   note: natural substrates
   ids: MetaCyc TRANS-RXN-400
- malate dehydrogenase (oxaloacetate-decarboxylating) (EC 1.1.1.38) [Homo sapiens ME2; Mus musculus Me2; Saccharomyces cerevisiae S288C MAE1; Escherichia coli K-12 maeA; Bacillus subtilis subsp. subtilis str. 168 mleA, maeA, malS]; malate dehydrogenase (decarboxylating) (EC 1.1.1.39) [Arabidopsis thaliana NAD-ME1, NAD-ME2]; malate dehydrogenase (oxaloacetate-decarboxylating) (NADP+) (EC 1.1.1.40) [Homo sapiens ME3, ME1; Mus musculus Me3, Me1; Escherichia coli K-12 maeB; Arabidopsis thaliana NADP-ME1, NADP-ME2, NADP-ME3, NADP-ME4; Bacillus subtilis subsp. subtilis str. 168 ytsJ]; isocitrate dehydrogenase (NADP+) (EC 1.1.1.42) [Homo sapiens IDH1, IDH2; Mus musculus Idh1, Idh2; Saccharomyces cerevisiae S288C IDP2, IDP3, IDP1; Escherichia coli K-12 icd; Arabidopsis thaliana CICDH, At5g14590, ICDH; Bacillus subtilis subsp. subtilis str. 168 icd]; 3-isopropylmalate dehydrogenase (EC 1.1.1.85) [Saccharomyces cerevisiae S288C LEU2; Escherichia coli K-12 leuB; Arabidopsis thaliana IMDH1, IMDH2, IMDH3; Bacillus subtilis subsp. subtilis str. 168 leuB]: (S)-malate + NADP+ = pyruvate + CO2 + NADPH + H+
   note: natural substrates
   ids: KEGG R00216; MetaCyc MALIC-NADP-RXN; SABIO-RK 142; BRENDA BR29303,BS355850
- malate dehydrogenase [NAD(P)+] (EC 1.1.1.299); malate dehydrogenase (EC 1.1.1.37) [Homo sapiens MDH1, MDH2, PHGDH; Mus musculus Mdh1, Mdh2; Saccharomyces cerevisiae S288C MDH2, MDH1, MDH3; Escherichia coli K-12 mdh; Arabidopsis thaliana MDH1, MDH2, MDH3, At1g53240, At3g15020, At3g47520, PMDH1, PMDH2; Bacillus subtilis subsp. subtilis str. 168 mdh]; L-2-hydroxycarboxylate dehydrogenase [NAD(P)+] (EC 1.1.1.375); glyoxylate reductase (NADP+) (EC 1.1.1.79) [Homo sapiens GRHPR; Mus musculus Grhpr; Saccharomyces cerevisiae S288C GOR1; Escherichia coli K-12 ghrA, ghrB; Arabidopsis thaliana GLYR1, GLYR2, HPR2, HPR3]; hydroxypyruvate reductase (EC 1.1.1.81) [Homo sapiens GRHPR; Mus musculus Grhpr; Saccharomyces cerevisiae S288C GOR1; Escherichia coli K-12 ghrA, ghrB; Arabidopsis thaliana HPR2, HPR3]; malate dehydrogenase (NADP+) (EC 1.1.1.82) [Arabidopsis thaliana At5g58330]: (S)-malate + NADP+ = oxaloacetate + NADPH + H+
   note: natural substrates
   ids: KEGG R00343; MetaCyc MALATE-DEHYDROGENASE-NADP+-RXN,RXN-10813; SABIO-RK 143; BRENDA BR29342,BS188648
- no enzyme assigned: L-aspartate = L-aspartate
   note: During some types of the C4 photosynthetic carbon assimilation cycle, the initial CO2 fixation occurs in the mesophyll cells, producing |FRAME: OXALACETIC_ACID| that is subsequently converted to |FRAME: L-ASPARTATE|. L-aspartate is transported into bundle sheath cells, where it is converted to |FRAME: MAL|, followed by the release of CO2 from malate. This reaction aims to describe the transport of |FRAME: L-ASPARTATE| from the mesophyll cells to the bundle sheath cells.; natural substrates
   ids: MetaCyc TRANS-RXN-373
- no enzyme assigned: (S)-malate = (S)-malate
   note: During some types of the C4 photosynthetic carbon assimilation cycle, the initial CO2 fixation occurs in the mesophyll cells, producing |FRAME: OXALACETIC_ACID| that is subsequently converted to |FRAME: MAL|. Malate is transported into bundle sheath cells, where the CO2 is released. This reaction aims to describe the transport of |FRAME: MAL| from the mesophyll cells to the bundle sheath cells.; natural substrates
   ids: MetaCyc TRANS-RXN-374
- no enzyme assigned: L-alanine = L-alanine
   note: natural substrates
   ids: MetaCyc TRANS-RXN-399
Gene names in square brackets are Swiss-Prot proteins with that EC number.